Exocytosis
Type: phenotype
Organism: Homo sapiens
Identifier: SIGNOR-PH157

Curated causal relations that act on it:
1. APBA1 (Amyloid-beta A4 precursor protein-binding family A member 1) up-regulates Exocytosis (phenotype) (indirect).
  Evidence (PMID 11036064; Homo sapiens, neuron): As neurexins have been proposed to function in neuronal cell adhesion, it is possible that they define specific sites at the plasma membrane and that Mint complexes and Mint1-CASK complexes on neurexin are involved in the localized recruitment of Munc18 to the sites of exocytosis. In support of this hypothesis, both CASK and Mint1 have been reported to be localized at synapses
2. CASK (Peripheral plasma membrane protein CASK) up-regulates Exocytosis (phenotype) (indirect).
  Evidence (PMID 11036064; Homo sapiens, neuron): As neurexins have been proposed to function in neuronal cell adhesion, it is possible that they define specific sites at the plasma membrane and that Mint complexes and Mint1-CASK complexes on neurexin are involved in the localized recruitment of Munc18 to the sites of exocytosis. In support of this hypothesis, both CASK and Mint1 have been reported to be localized at synapses
3. SNARE_complex (complex: SNAP25, VAMP2, STX1A) up-regulates Exocytosis (phenotype) (indirect).
  Evidence (PMID 30267828; Homo sapiens, neuron): The best-studied SNARE-complex is the one formed between three proteins, VAMP2/synaptobrevin-2, syntaxin-1, and SNAP-25, that mediate fast exocytosis in neuronal cells.